A biosynthetic gene cluster
Organism: Alternaria brassicicola ATCC 96836 (NCBI taxon 622360)
Biosynthetic class: terpene
Locus: ACIW01000469.1
Annotation: completeness unknown, quality questionable.

Genes, in cluster order
- ctg1_orf000000 (151 aa, - strand)
- ctg1_orf00001 (459 aa, - strand). predicted role: biosynthetic, additional; domains p450
- ctg1_orf0002 (375 aa, - strand). predicted role: biosynthetic, additional; domains p450
- ctg1_orf003 (444 aa, + strand). predicted role: biosynthetic, additional
- ctg1_orf04 (167 aa, - strand)
- ctg1_orf5 (319 aa, + strand). predicted role: biosynthetic; domains Terpene_synth_C
- ctg1_orf6 (302 aa, + strand). predicted role: biosynthetic, additional; domain order TauD
- ctg1_orf7 (437 aa, + strand). predicted role: biosynthetic, additional; domains p450
- ctg1_orforf8 (2 aa, - strand)

References: PMID 19097780, PMID 21299202, PMID 19700326

This cluster makes brassicicene C (MIBiG BGC0000685).

Compounds
- brassicicene C: C21H32O4, 348.2301 Da; SMILES [H][C@@]12CC[C@](O)(COC)\C1=C\[C@@]1([H])[C@H](C)C(=O)C(C(C)C)=C1C[C@H](O)[C@@H]2C; database ids npatlas:NPA013985, pubchem:90658313